UDP-2-acetamido-2,6-dideoxy-beta-L-talose
KEGG compound C20768
Also called: UDP-N-acetyl-beta-L-pneumosamine

## Properties
  Formula: C17H27N3O16P2
  Exact mass: 591.0867
  Mol weight: 591.35

## Reactions
  UDP-2-acetamido-2,6-dideoxy-beta-L-talose + NADP+ <=> UDP-2-acetamido-2,6-dideoxy-beta-L-arabino-hexos-4-ulose + NADPH + H+ (R10665, EC 1.1.1.367)
  UDP-2-acetamido-2,6-dideoxy-beta-L-talose <=> UDP-N-acetyl-beta-L-fucosamine (R10676, EC 5.1.3.28)
  UDP-2-acetamido-2,6-dideoxy-beta-L-lyxo-4-hexulose + NADPH + H+ <=> UDP-2-acetamido-2,6-dideoxy-beta-L-talose + NADP+ (R12552, EC 1.1.1.367)

## Pathways
  O-Antigen nucleotide sugar biosynthesis (map00541)
  Metabolic pathways (map01100)
  Biosynthesis of nucleotide sugars (map01250)

## Modules
  UDP-L-FucNAc biosynthesis, UDP-GlcNAc => UDP-L-FucNAc (M00923)

## Classification
  Nucleotide sugars [br08020.html] > Monosaccharides vs nucleotides

## Cross-references
  PubChem: 254741236
